Compound: Ambiguine H
KEGG compound C22905
Also called: (6aS,9R,10R,10aS)-9-Ethenyl-10-isocyano-6,6,9-trimethyl-1-(2-methylbut-3-en-2-yl)-2,6,6a,7,8,9,10,10a-octahydronaphtho[1,2,3-cd]indole

## Reactions
* Dimethylallyl diphosphate + Hapalindole U <=> Ambiguine H + Diphosphate (R13304, EC 2.5.1.159)
